GRIK2+GRIK4
Organism: Homo sapiens

Ligands in cell-cell communication lists:
GLS+SLC17A6: listed by OmniPath ligrecextra; PMID 31776169, 32594024, 24155668
GLS+SLC17A7: listed by OmniPath ligrecextra; PMID 31776169, 32594024, 24155668
GLS+SLC17A8: listed by OmniPath ligrecextra; PMID 31776169, 32594024, 24155668
GLS+SLC1A1: listed by OmniPath ligrecextra; PMID 31776169, 32594024, 24155668
GLS+SLC1A2: listed by OmniPath ligrecextra; PMID 31776169, 32594024, 24155668
GLS+SLC1A3: listed by OmniPath ligrecextra; PMID 31776169, 32594024, 24155668
GLS+SLC1A6: listed by OmniPath ligrecextra; PMID 31776169, 32594024, 24155668
GLS+SLC1A7: listed by OmniPath ligrecextra; PMID 31776169, 32594024, 24155668
GLS2+SLC17A6: listed by OmniPath ligrecextra; PMID 31776169, 32594024, 24155668
GLS2+SLC17A7: listed by OmniPath ligrecextra; PMID 31776169, 32594024, 24155668
GLS2+SLC17A8: listed by OmniPath ligrecextra; PMID 31776169, 32594024, 24155668
GLS2+SLC1A1: listed by OmniPath ligrecextra; PMID 31776169, 32594024, 24155668
GLS2+SLC1A2: listed by OmniPath ligrecextra; PMID 31776169, 32594024, 24155668
GLS2+SLC1A3: listed by OmniPath ligrecextra; PMID 31776169, 32594024, 24155668
GLS2+SLC1A6: listed by OmniPath ligrecextra; PMID 31776169, 32594024, 24155668
GLS2+SLC1A7: listed by OmniPath ligrecextra; PMID 31776169, 32594024, 24155668
Glutamate (made or released through SLC17A6+GLS): listed by CellPhoneDB v5; Signaling by Glutamate; ligand-receptor
Glutamate (made or released through SLC17A6+GLS2): listed by CellPhoneDB v5; Signaling by Glutamate; ligand-receptor
Glutamate (made or released through SLC17A7+GLS): listed by CellPhoneDB v5; Signaling by Glutamate; ligand-receptor
Glutamate (made or released through SLC17A7+GLS2): listed by CellPhoneDB v5; Signaling by Glutamate; ligand-receptor
Glutamate (made or released through SLC17A8+GLS): listed by CellPhoneDB v5; Signaling by Glutamate; ligand-receptor
Glutamate (made or released through SLC17A8+GLS2): listed by CellPhoneDB v5; Signaling by Glutamate; ligand-receptor
Glutamate (made or released through SLC1A1+GLS): listed by CellPhoneDB v5; Signaling by Glutamate; ligand-receptor
Glutamate (made or released through SLC1A1+GLS2): listed by CellPhoneDB v5; Signaling by Glutamate; ligand-receptor
Glutamate (made or released through SLC1A2+GLS): listed by CellPhoneDB v5; Signaling by Glutamate; ligand-receptor
Glutamate (made or released through SLC1A2+GLS2): listed by CellPhoneDB v5; Signaling by Glutamate; ligand-receptor
Glutamate (made or released through SLC1A3+GLS): listed by CellPhoneDB v5; Signaling by Glutamate; ligand-receptor
Glutamate (made or released through SLC1A3+GLS2): listed by CellPhoneDB v5; Signaling by Glutamate; ligand-receptor
Glutamate (made or released through SLC1A6+GLS): listed by CellPhoneDB v5; Signaling by Glutamate; ligand-receptor
Glutamate (made or released through SLC1A6+GLS2): listed by CellPhoneDB v5; Signaling by Glutamate; ligand-receptor
Glutamate (made or released through SLC1A7+GLS): listed by CellPhoneDB v5; Signaling by Glutamate; ligand-receptor
Glutamate (made or released through SLC1A7+GLS2): listed by CellPhoneDB v5; Signaling by Glutamate; ligand-receptor
SLC17A6+GLS: listed by CellChatDB v2; Glutamate signalling; non-protein signaling; PMID 24155668, 31776169, 32594024
SLC17A6+GLS2: listed by CellChatDB v2; Glutamate signalling; non-protein signaling; PMID 24155668, 31776169, 32594024
SLC17A7+GLS: listed by CellChatDB v2; Glutamate signalling; non-protein signaling; PMID 24155668, 31776169, 32594024
SLC17A7+GLS2: listed by CellChatDB v2; Glutamate signalling; non-protein signaling; PMID 24155668, 31776169, 32594024
SLC17A8+GLS: listed by CellChatDB v2; Glutamate signalling; non-protein signaling; PMID 24155668, 31776169, 32594024
SLC17A8+GLS2: listed by CellChatDB v2; Glutamate signalling; non-protein signaling; PMID 24155668, 31776169, 32594024
SLC1A1+GLS: listed by CellChatDB v2; Glutamate signalling; non-protein signaling; PMID 24155668, 31776169, 32594024
SLC1A1+GLS2: listed by CellChatDB v2; Glutamate signalling; non-protein signaling; PMID 24155668, 31776169, 32594024
SLC1A2+GLS: listed by CellChatDB v2; Glutamate signalling; non-protein signaling; PMID 24155668, 31776169, 32594024
SLC1A2+GLS2: listed by CellChatDB v2; Glutamate signalling; non-protein signaling; PMID 24155668, 31776169, 32594024
SLC1A3+GLS: listed by CellChatDB v2; Glutamate signalling; non-protein signaling; PMID 24155668, 31776169, 32594024
SLC1A3+GLS2: listed by CellChatDB v2; Glutamate signalling; non-protein signaling; PMID 24155668, 31776169, 32594024
SLC1A6+GLS: listed by CellChatDB v2; Glutamate signalling; non-protein signaling; PMID 24155668, 31776169, 32594024
SLC1A6+GLS2: listed by CellChatDB v2; Glutamate signalling; non-protein signaling; PMID 24155668, 31776169, 32594024
SLC1A7+GLS: listed by CellChatDB v2; Glutamate signalling; non-protein signaling; PMID 24155668, 31776169, 32594024
SLC1A7+GLS2: listed by CellChatDB v2; Glutamate signalling; non-protein signaling; PMID 24155668, 31776169, 32594024